GRID1 acts as GABA receptor. (Human)
Organism: Homo sapiens
Type: Gene Ontology causal activity model
Gene products: GRID1

Activities:
1. GABA receptor activity, enabled by GRID1 [PMID 38060673]
   occurs in: postsynaptic membrane [PMID 38060673]
   part of: negative regulation of synaptic plasticity [PMID 38060673]
   small-molecule activator (+): gamma-aminobutyric acid zwitterion (located in synaptic cleft)
Other statements:
- synaptic cleft